Possible Homo sapiens genes, matched automatically to the figure's text: AIM2, IL10, IL18, IFNA1, IFNA2, IFNA4, IFNA5, IFNA6, IFNA7, IFNA8, IFNA10, IFNA13, IFNA14, IFNA16, IFNA17, IFNA21, IFNB1, IFNW1, IFNK

Caption: Aim2 protein-mediated modulation of AD-related inflammation. Mouse microglia express detectable basal levels of Aim2 protein. Detection of low levels of cytosolic DNA, released in the brain due to traumatic brain injury (TBI), pyroptosis (caused by activation of inflammasomes), and brain infections, by cGAS activates the IFN-stimulatory DNA (ISD) pathway and the T1 IFN response, resulting in upregulation of the Aim2 gene expression and anti-inflammatory cytokine IL-10. The IL-10 suppresses neuroinflammation. Detection of increased levels of cytosolic DNA by macrophages/microglia activates the Aim2 inflammasome, resulting in the production of pro-inflammatory cytokines (IL-1β and IL-18) and cell death by pyroptosis. The activation of the Aim2 inflammasome and pyroptosis contributes to AD-related inflammation and associated neurotoxicity, resulting in neurodegeneration. Cell death by pyroptosis inhibits the ISD pathway and the production of IL-10
Paper: Type I interferon (IFN)-inducible Absent in Melanoma 2 proteins in neuroinflammation: implications for Alzheimer’s disease. Divaker Choubey. J Neuroinflammation. 2019;16:236. PMC6880379, Fig. 1
Pathway figure: Aim2 protein-mediated modulation of AD-related inflammation
